Drug: Xylazine hydrochloride (USP)
KEGG drug D06344
Also called: Rompun (TN)

Properties
  Formula: C12H16N2S. HCl
  Exact mass: 256.0801
  Mol weight: 256.80

Efficacy
  Analgesic, Muscle relaxant (veterinary), alpha2-Adrenergic receptor agonist

Targets
  ADRA2

Pathways of the targets
  Neuroactive ligand-receptor interaction (hsa04080)

Class
  Cardiovascular agent
  DG01456  Adrenergic receptor agonist
  DG01450  alpha-Adrenergic receptor agonist
  DG01449  alpha2-Adrenergic receptor agonist

Classification
  Drug groups > Cardiovascular agent > DG01456  Adrenergic receptor agonist > DG01450  alpha-Adrenergic receptor agonist > DG01449  alpha2-Adrenergic receptor agonist > DG01321  Xylazine
  Target-based classification of drugs > G Protein-coupled receptors > Rhodopsin family > Adrenaline > ADRA2

Comment
  veterinary medicine
  Chemical structure group: DG01321

Cross-references
  CAS: 23076-35-9
  PubChem: 47208001
  ChEBI: 149566
  LigandBox: D06344
  J-GLOBAL: J244.012A
